Lipoprotein biosynthesis (diacylglyceryl transfer) in Salmonella newport (strain SL254)

Class: Protein modification

Member: Phosphatidylglycerol--prolipoprotein diacylglyceryl transferase, gene lgt (SNSL254_A3229), UniProt B4T4Z4, EC 2.5.1.145
  L-cysteinyl-[prolipoprotein] + a 1,2-diacyl-sn-glycero-3-phospho-(1'-sn-glycerol) = an S-1,2-diacyl-sn-glyceryl-L-cysteinyl-[prolipoprotein] + sn-glycerol 1-phosphate + H(+) [RHEA:56712]
  Location: Cell inner membrane; Multi-pass membrane protein
  Evidence for the pathway: by sequence model
